A human disease entry

## Genes
(MMIHS1) MYLK (myosin light chain kinase)
(MMIHS2) MYH11 (myosin heavy chain 11)
(MMIHS3) LMOD1 (leiomodin 1)
(MMIHS4) MYL9 (myosin light chain 9)
(MMIHS5) ACTG2 (actin gamma 2, smooth muscle)

## Pathways
Calcium signaling pathway (hsa04020)
Cytoskeleton in muscle cells (hsa04820)
IGSF CAM signaling (hsa04517)

## Networks
Calcium signaling (nt06528)
Cytoskeleton in muscle cells (nt06539)
IgSF CAM signaling (nt06546)

This disease is Megacystis microcolon intestinal hypoperistalsis syndrome.
KEGG disease H01869
Category: Congenital malformation

Megacystis microcolon intestinal hypoperistalsis syndrome (MMIHS) is a rare congenital anomaly with decreased muscular tone in the urinary tract and intestine. MMIHS is characterized by prenatal-onset distended urinary bladder with functional intestinal obstruction. Hypoperistalsis causes a pseudo-obstruction which leads to a shortened and malrotated microcolon and food intolerance. MMIHS usually affects women, and is almost lethal in the first year of life. Although pro-kinetic agents and alimentation have prolonged life in some cases, but the long term outcome remains poor. Extensive surgical intervention is required for survival. Pathogenesis of MMIHS remains unclear but impaired peristalsis seems to be owing to abnormal ganglion cells pattern and absence of interstitial Cajal cells. While it is believed to be an autosomal recessive disorder, most cases are sporadic. It has been identified de novo ACTG2 mutations cause MMIHS.

## Subgroups
Visceral myopathy

## Classification
Human diseases in ICD-11 classification > 20 Developmental anomalies > Multiple developmental anomalies or syndromes > LD2F  Syndromes with multiple structural anomalies, without predominant body system involvement
Pathway-based classification of diseases > Signal transduction > nt06528  Calcium signaling
Pathway-based classification of diseases > Cellular processes > nt06546  IgSF CAM signaling
Pathway-based classification of diseases > Cellular processes > nt06539  Cytoskeleton in muscle cells

## Cross-references
ICD-11: LD2F.1Y
MeSH: C536138
OMIM: 155310 249210 619351 619362 619365 619431

## References
Hiradfar M et al. Megacystis microcolon intestinal hypoperistalsis syndrome. BMJ Case Rep 2013:bcr2012007524 (2013) doi:10.1136/bcr-2012-007524
Halim D et al. Loss-of-Function Variants in MYLK Cause Recessive Megacystis Microcolon Intestinal Hypoperistalsis Syndrome. Am J Hum Genet 101:123-129 (2017) PMID:28602422 [MMIHS1]
Gauthier J et al. A homozygous loss-of-function variant in MYH11 in a case with megacystis-microcolon-intestinal hypoperistalsis syndrome. Eur J Hum Genet 23:1266-8 (2015) PMID:25407000 [MMIHS2]
Halim D et al. Loss of LMOD1 impairs smooth muscle cytocontractility and causes megacystis microcolon intestinal hypoperistalsis syndrome in humans and mice. Proc Natl Acad Sci U S A 114:E2739-E2747 (2017) PMID:28292896 [MMIHS3]
Kandler JL et al. Compound heterozygous loss of function variants in MYL9 in a child with megacystis-microcolon-intestinal hypoperistalsis syndrome. Mol Genet Genomic Med 8:e1516 (2020) PMID:33031641 [MMIHS4]
Thorson W et al. De novo ACTG2 mutations cause congenital distended bladder, microcolon, and intestinal hypoperistalsis. Hum Genet 133:737-42 (2014) PMID:24337657 [MMIHS5]
